Cetamolol hydrochloride (USAN)
KEGG drug D03449

[Properties]
  Formula: C16H26N2O4. HCl
  Exact mass: 346.1659
  Mol weight: 346.85

[Efficacy]
  Antihypertensive, beta1-Adrenergic receptor antagonist

[Targets]
  ADRB1

[Pathways of the targets]
  Neuroactive ligand-receptor interaction (hsa04080)
  Adrenergic signaling in cardiomyocytes (hsa04261)

[Class]
  Cardiovascular agent
  DG01466  Adrenergic receptor antagonist
  DG01464  beta-Adrenergic receptor antagonist (Beta blocker)
  DG01461  beta1-Adrenergic receptor antagonist

[Classification]
  Drug groups > Cardiovascular agent > DG01466  Adrenergic receptor antagonist > DG01464  beta-Adrenergic receptor antagonist (Beta blocker) > DG01461  beta1-Adrenergic receptor antagonist
  Target-based classification of drugs > G Protein-coupled receptors > Rhodopsin family > Adrenaline > ADRB1

[Cross-references]
  CAS: 77590-95-5
  PubChem: 17397589
  LigandBox: D03449
  NIKKAJI: J311.693J
